Curated chemical-gene interactions, Comparative Toxicogenomics Database
Organism: organism not stated

The compound affects the activity of protein:
- CASR (PMID 19560849)

The compound results in decreased expression of:
- PTH (PMID 19560849)

Compound: Cinacalcet (MeSH D000069449)
